An enzyme

Reaction
- 2 ATP + 2 N1-hydroxy-N1-succinylputrescine = 2 AMP + 2 diphosphate + putrebactin (overall reaction)
- (1a) ATP + 2 N1-hydroxy-N1-succinylputrescine = AMP + diphosphate + pre-putrebactin
- (1b) ATP + pre-putrebactin = AMP + diphosphate + putrebactin

Reactions in KEGG
- 2 ATP + 2 N1-Hydroxy-N1-succinylputrescine <=> 2 AMP + 2 Diphosphate + Putrebactin (R13317)
- ATP + 2 N1-Hydroxy-N1-succinylputrescine <=> AMP + Diphosphate + Pre-putrebactin (R13315)
- ATP + Pre-putrebactin <=> AMP + Diphosphate + Putrebactin (R13316)

Substrates
- ATP; N1-hydroxy-N1-succinylputrescine; pre-putrebactin

Products
- AMP; diphosphate; putrebactin; pre-putrebactin

This enzyme is putrebactin synthase.
EC 6.3.2.63
Class: Ligases > Forming carbon-nitrogen bonds > Acid-D-amino-acid ligases (peptide synthases)
Systematic name: N1-hydroxy-N1-succinylputrescine:N1-hydroxy-N1-succinylputrescine ligase
Also called: pubC (gene name)

Comment
- Requires Mg2+. The enzyme, characterized from the bacteria Shewanella spp. MR-4 and MR-7, catalyse the last step in the biosynthesis of the siderophore putrebactin. The enzyme catalyses the reaction in two steps - concatenation of two molecules of N1-hydroxy-N1-succinylputrescine, followed by cyclization.

Orthologs
- putrebactin synthase (pubC, K28698)

History
- EC 6.3.2.63 created 2024

References
- Kadi N et al. Identification of a gene cluster that directs putrebactin biosynthesis in Shewanella species: PubC catalyzes cyclodimerization of N-hydroxy-N-succinylputrescine. J Am Chem Soc 130:10458-9 (2008) PMID:18630910
